Reaction: Caldesmon + Actin <-> Actin-caldesmon complex (SABIO-RK)

Gallus gallus: enzyme, ACTA1 (P68135), CALD1 (P12957). Source: Effect of caltropin on caldesmon-actin interaction (PMID 7896806).
  - Actin + Caldesmon => Actin-caldesmon complex; tissue gizzard smooth muscle